Pathway figure: Carnosine Dipeptidase(Cndp): An emerging therapeutic target for metabolic diseases and cancers
Paper: Carnosine Dipeptidase(Cndp): An emerging therapeutic target for metabolic diseases and cancers. Liang Zhou, et al. Genes Dis. 2026 Jan;13(1). PMC12519243, F4
Possible Homo sapiens genes, matched automatically to the figure's text: AIMP2, CRK, MAPK14, MAPK1, GRAP2, AHSA1, POLDIP2, MAPK11, MAPK12, MAPK13, MAPK8, MAPK9, MAPK10, CNDP2, MAPK3

Caption: CNDP2 activates the MAPK pathway and arrests the cell cycle, acting as a functional tumor suppressor in gastric cancer
